Causal activity model. Organism: Mus musculus.

1. activity of Perm1 [PMID 36028747]
   is causally upstream of or within step 2 (fatty acid metabolic process) [PMID 36028747]
2. fatty acid metabolic process
   occurs in: heart [PMID 36028747]
3. activity of Perm1 [PMID 36028747]
   is causally upstream of or within step 4 (gene expression) [PMID 36028747]
4. gene expression
   occurs in: heart [PMID 36028747]
5. activity of Perm1 [PMID 36028747]
   is causally upstream of or within positive regulation of transcription by RNA polymerase II [PMID 36028747]
6. sequence-specific DNA binding, enabled by Perm1 [PMID 36028747]
7. protein binding, enabled by Perm1 [PMID 36028747]
8. protein binding, enabled by Ppara [PMID 36028747]
9. protein binding, enabled by Ppargc1a [PMID 36028747]

Gene products: Perm1, Ppara, Ppargc1a

Model: Perm1, Ppara, Ppargc1a mouse PMID:36028747